Runx1 (MGI:MGI:99852)
Organism: Mus musculus
Type: Gene Ontology causal activity model

Annotated activities:
- Runx1 has DNA binding [direct assay: PMID 12807883]
- Runx1 has DNA-binding transcription factor activity [direct assay: PMID 12807883]
- Runx1 has DNA-binding transcription factor binding; input Lef1 [physical interaction: PMID 12551949]
- Runx1 acts causally upstream of or within neuron development [mutant phenotype: PMID 16446141]
- Runx1 acts causally upstream of or within neuron differentiation (occurs in vestibulo-cochlear ganglion complex; results in acquisition of features of CNS neuron (sensu Vertebrata)) [mutant phenotype: PMID 15240886]
- Runx1 acts causally upstream of or within positive regulation of cell maturation [mutant phenotype: PMID 24582971]
- Runx1 acts causally upstream of or within hair follicle morphogenesis [mutant phenotype: PMID 17011173]
- Runx1 acts causally upstream of or within embryonic hemopoiesis [mutant phenotype: PMID 16174759]
- Runx1 acts causally upstream of or within liver development (results in development of liver) [mutant phenotype: PMID 16174759]
- Runx1 acts causally upstream of or within central nervous system development (results in development of central nervous system) [mutant phenotype: PMID 16174759]
- Runx1 acts causally upstream of or within negative regulation of cell population proliferation [mutant phenotype: PMID 24582971]
- Runx1 acts causally upstream of or within regulation of DNA-templated transcription [direct assay: PMID 12807883]
- Runx1 acts causally upstream of or within in utero embryonic development [mutant phenotype: PMID 16174759]
- Runx1 acts causally upstream of or within neuron fate commitment (results in commitment to mechanoreceptor cell) [mutant phenotype: PMID 25834056]
- Runx1 acts causally upstream of or within neuron differentiation (occurs in vestibulo-cochlear ganglion complex; results in acquisition of features of cholinergic neuron) [mutant phenotype: PMID 15240886]
- Runx1 acts causally upstream of or within positive regulation of transcription by RNA polymerase II [direct assay: PMID 19090621]
- Runx1 acts causally upstream of or within skeletal system development (results in development of skeleton) [mutant phenotype: PMID 15389629]
- Runx1 acts causally upstream of or within myeloid progenitor cell differentiation (results in acquisition of features of common myeloid progenitor) [mutant phenotype: PMID 19182774]
- Runx1 acts causally upstream of or within behavioral response to pain [mutant phenotype: PMID 16446141]
- Runx1 acts causally upstream of or within definitive hemopoiesis [mutant phenotype: PMID 10207104]
- Runx1 acts causally upstream of or within cellular response to transforming growth factor beta stimulus [direct assay: PMID 23861879]
- Runx1 acts causally upstream of or within regulation of hair follicle cell proliferation [mutant phenotype: PMID 21464233]
- Runx1 acts causally upstream of or within regulation of signal transduction [mutant phenotype: PMID 21464233]
- Runx1 has protein binding; input Twist2 [physical interaction: PMID 19090621]
Other statements:
- Runx1 (located in basement membrane) [direct assay: PMID 17011173]
- Runx1 (located in nucleus) [direct assay: PMID 24582971]
- Runx1 (part of protein-containing complex) [sequence orthology: PMID 8497254]